thiomuscimol
Rattus norvegicus, Comparative Toxicogenomics Database, MeSH C020522

Effects on cell and tissue processes:
- thiomuscimol results in decreased positive regulation of isomerase activity, in PC12 Cells (PMID 28823167)
- [thiomuscimol results in decreased positive regulation of isomerase activity] which results in decreased protein disulfide isomerase activity, in PC12 Cells (PMID 28823167)
- thiomuscimol inhibits the reaction [tetrachlorobenzoquinone results in decreased positive regulation of mitochondrial membrane potential], in PC12 Cells (PMID 28823167)
- thiomuscimol affects the reaction [tetrachlorobenzoquinone results in increased positive regulation of neuron death], in PC12 Cells (PMID 28823167)
